# membrane protein OpdE (opdE, PA2219)

Organism: Pseudomonas aeruginosa PAO1
Location: Cytoplasmic Membrane
General function: transport, transmembrane transport